MNXR195056: 3,5,7-trioxododecanoyl-CoA synthase

Reaction: butanoyl-CoA + 3 malonyl-CoA + 3 H(+) = 4 CO2 + 4 CoA + divarinol
Mass and charge balanced.
Compounds:
- butanoyl-CoA (MNXM1104300; chebi:57371), C25H38N7O17P3S, charge -4, SMILES CCCC(=O)SCCNC(=O)CCNC(=O)[C@H](O)C(C)(C)COP(=O)([O-])OP(=O)([O-])OC[C@H]1O[C@@H](N2C=NC3=C2N=CN=C3N)[C@H](O)[C@@H]1OP(=O)([O-])[O-]
- malonyl-CoA (MNXM1106093; chebi:57384), C24H33N7O19P3S, charge -5, SMILES CC(C)(COP(=O)([O-])OP(=O)([O-])OC[C@H]1O[C@@H](N2C=NC3=C2N=CN=C3N)[C@H](O)[C@@H]1OP(=O)([O-])[O-])[C@@H](O)C(=O)NCCC(=O)NCCSC(=O)CC(=O)[O-]
- H(+) (MNXM1; mnx:PROTON), H, charge 1, SMILES [H+]
- CO2 (MNXM13; chebi:16526), CO2, charge 0, SMILES O=C=O
- CoA (MNXM727276; chebi:57287), C21H32N7O16P3S, charge -4, SMILES CC(C)(COP(=O)([O-])OP(=O)([O-])OC[C@H]1O[C@@H](N2C=NC3=C2N=CN=C3N)[C@H](O)[C@@H]1OP(=O)([O-])[O-])[C@@H](O)C(=O)NCCC(=O)NCCS
- divarinol (MNXM747585; chebi:144241), C9H12O2, charge 0, SMILES CCCC1=CC(O)=CC(O)=C1
EC numbers: 2.3.1.206 (3,5,7-trioxododecanoyl-CoA synthase)

The same reaction in each source database:
- SABIO-RK 15653: 3 Malonyl-CoA + Butanoyl-CoA = 4 Coenzyme A + 4 CO2 + 5-Propylresorcinol
